Source: MetaCyc pathway diagram

Processes:
1. 2 acetyl-CoA <=> coenzyme A + acetoacetyl-CoA
   catalysed by: Erg10; cytosolic acetyl-CoA acetyltransferase; acetyl-CoA C-acetyltransferase; PhbA; MvaE (inhibited by coenzyme A); acetoacetyl-CoA thiolase; BktB; Thl (inhibited by 5,5'-dithio-bis-2-nitrobenzoate, iodoacetamide, butanoyl-CoA, coenzyme A, ATP); mitochondrial acetyl-CoA acetyltransferase (needs or is activated by Na+ [mitochondrial matrix], K+ [mitochondrial matrix]); acetyl-CoA acetyltransferase; AtoB (inhibited by acetoacetyl-CoA); PhaA
2. acetyl-CoA + acetoacetyl-CoA + H2O => coenzyme A + H+ + HMG-CoA
   catalysed by: MvaS; hydroxymethylglutaryl CoA synthase; hydroxymethylglutaryl-CoA synthase; mitochondrial hydroxymethylglutaryl-CoA synthase; hydroxymethyl glutaryl-CoA synthase
3. HMG-CoA + 2 NADPH + 2 H+ <=> (R)-mevalonate + 2 NADP+ + coenzyme A
   catalysed by: 3-hydroxy-3-methylglutaryl coenzyme A reductase; Hmg1 [membrane] (inhibited by ergosterol [membrane]); 3-hydroxy-3-methylglutaryl-coenzyme A reductase (inhibited by cholesterol [endoplasmic reticulum membrane]); MvaE (inhibited by fluvastatin); HmgA; Hmg2 [membrane] (inhibited by ergosterol [membrane])
4. ATP + (R)-mevalonate <=> H+ + ADP + (R)-mevalonate 5-phosphate
   catalysed by: mevalonate kinase; Mvk; mevalonate kinase (needs or is activated by (2E,6E)-farnesyl diphosphate) (inhibited by geranyl diphosphate); Erg12
5. (R)-mevalonate 5-phosphate + ATP <=> (R)-mevalonate diphosphate + ADP
   catalysed by: Erg8 [cytoplasm]; phosphomevalonate kinase; PMKASE [peroxisomal matrix]
6. (R)-mevalonate diphosphate + ATP => CO2 + ADP + IPP + phosphate
   catalysed by: diphosphomevalonate decarboxylase (inhibited by diphosphoglycolyl proline); Erg19; mevalonate diphosphate decarboxylase
7. DMAPP <=> IPP
   catalysed by: isopentenyl diphosphate isomerase; isopentenyl pyrophosphate isomerase [chromoplast]; Idi1 [cytoplasm]; Idi (needs or is activated by Zn2+, Mg2+) (inhibited by iodoacetamide, bromohydrin of isopentenyl pyrophosphate); Fni; isopentenyl-diphosphate delta-isomerase 2 [peroxisome]; isopentenyl-diphosphate delta-isomerase 1 [peroxisome] (needs or is activated by Mg2+ [peroxisome])
8. IPP + DMAPP <=> diphosphate + geranyl diphosphate
   catalysed by: IspA (needs or is activated by Mg2+) (inhibited by iodoacetamide); stellata-2,6,19-triene synthase; geranyl diphosphate synthase (GPPS.LSU, GPPS.SSU); Erg20; geranylgeranyl diphosphate synthase; geranyl diphosphate synthase; farnesyl diphosphate synthase; E-farnesyl diphosphate synthase; GPPS (geranyl pyrophosphate synthase, small subunit, geranyl pyrophosphate synthase, large subunit) (inhibited by pamidronate, zoledronate, risedronate, herbicide 14A, alendronate, minodronate); geranyl diphosphate synthase / myrcene synthase; farnesyl pyrophosphate synthase; geranylpyrophosphate synthase [chloroplast]; ω,E,E-farnesyl diphosphate synthase / dimethylallyltranstransferase; IdsA (needs or is activated by Mn2+, Mg2+)
9. IPP + geranyl diphosphate <=> diphosphate + (2E,6E)-farnesyl diphosphate
   catalysed by: Rv3398c; IdsA (needs or is activated by Mn2+, Mg2+); phomopsene synthase; geranylgeranyl diphosphate synthase; Erg20; farnesyl diphosphate synthase; stellata-2,6,19-triene synthase; IspA (needs or is activated by Mg2+) (inhibited by iodoacetamide); ω,E,E-farnesyl diphosphate synthase; E-farnesyl diphosphate synthase; ω,E,E-farnesyl diphosphate synthase / dimethylallyltranstransferase
10. (2E,6E)-farnesyl diphosphate + IPP => diphosphate + GGPP
   catalysed by: geranylgeranyl diphosphate synthase; geranylgeranyl pyrophosphate synthase [mitochondrion]; geranylgeranyl pyrophosphate synthase; stellata-2,6,19-triene synthase; CrtE; geranylgeranyl pyrophosphate synthase [chloroplast]; ophiobolin F synthase; IdsA (needs or is activated by Mg2+, Mn2+); PaxG [peroxisome]; fusicoccadiene synthase; geranylgeranyl pyrophosphate synthase [endoplasmic reticulum]; phomopsene synthase; fusicocca-2,10(14)-diene synthase; farnesyl diphosphate synthase; farnesyltranstransferase

Pathway name: superpathway of geranylgeranyldiphosphate biosynthesis I (via mevalonate)

Identifier: PWY-5910
